Left side:
- taurocholate (inside): CHEBI:36257; formula C26H44NO7S, charge -1; SMILES C[C@H](CCC(=O)NCCS(=O)(=O)[O-])[C@H]1CC[C@H]2[C@@H]3[C@H](O)C[C@@H]4C[C@H](O)CC[C@]4(C)[C@H]3C[C@H](O)[C@]12C
- ATP [ATP(4−)]: CHEBI:30616; formula C10H12N5O13P3, charge -4; SMILES Nc1ncnc2c1ncn2[C@@H]1O[C@H](COP(=O)([O-])OP(=O)([O-])OP(=O)([O-])[O-])[C@@H](O)[C@H]1O
- H2O [water]: CHEBI:15377; formula H2O, charge 0; SMILES O
Right side:
- taurocholate (outside): CHEBI:36257; formula C26H44NO7S, charge -1; SMILES C[C@H](CCC(=O)NCCS(=O)(=O)[O-])[C@H]1CC[C@H]2[C@@H]3[C@H](O)C[C@@H]4C[C@H](O)CC[C@]4(C)[C@H]3C[C@H](O)[C@]12C
- ADP [ADP(3−)]: CHEBI:456216; formula C10H12N5O10P2, charge -3; SMILES Nc1ncnc2c1ncn2[C@@H]1O[C@H](COP(=O)([O-])OP(=O)([O-])[O-])[C@@H](O)[C@H]1O
- phosphate [hydrogenphosphate]: CHEBI:43474; formula HO4P, charge -2; SMILES O=P([O-])([O-])O
- H(+) [hydron]: CHEBI:15378; formula H, charge 1; SMILES [H+]
Reaction SMILES (left to right): [H][C@@]12C[C@H](O)CC[C@]1(C)[C@@]1([H])C[C@H](O)[C@@]3(C)[C@@]([H])(CC[C@]3([H])[C@H](C)CCC(=O)NCCS(=O)(=O)[O-])[C@]1([H])[C@H](O)C2.NC1=NC=NC2=C1N=CN2[C@@H]1O[C@H](COP(=O)([O-])OP(=O)([O-])OP(=O)([O-])[O-])[C@@H](O)[C@H]1O.[H]O[H]>>[H][C@@]12C[C@H](O)CC[C@]1(C)[C@@]1([H])C[C@H](O)[C@@]3(C)[C@@]([H])(CC[C@]3([H])[C@H](C)CCC(=O)NCCS(=O)(=O)[O-])[C@]1([H])[C@H](O)C2.NC1=NC=NC2=C1N=CN2[C@@H]1O[C@H](COP(=O)([O-])OP(=O)([O-])[O-])[C@@H](O)[C@H]1O.O=P([O-])([O-])O.[H+]
Status: approved, transport across a membrane, chemically balanced.

Enzymes curated in Swiss-Prot (12 proteins, 5 organisms):
- Canis lupus familiaris (Dog) (Canis familiaris): Abcb11e, Bile salt export pump (B8K1W2; physiological direction left-to-right; experimental; PMID:18985798)
- Homo sapiens (Human): ABCC3, ATP-binding cassette sub-family C member 3 (O15438; physiological direction left-to-right; by similarity); ABCA8, ABC-type organic anion transporter ABCA8 (O94911; physiological direction left-to-right; curator inference; PMID:29300488); ABCB11, Bile salt export pump (O95342; physiological direction left-to-right; experimental; PMID:15791618, PMID:15901796, PMID:16332456, PMID:18985798, PMID:19228692, PMID:20010382, PMID:20398791, PMID:22262466, PMID:24711118, PMID:29507376, PMID:32203132); ABCC11, ATP-binding cassette sub-family C member 11 (Q96J66; physiological direction left-to-right; experimental; PMID:15537867)
- Rattus norvegicus (Rat): Abcb11, Bile salt export pump (O70127; physiological direction left-to-right; experimental; PMID:15901796, PMID:16332456, PMID:17082223, PMID:18985798, PMID:9545351); Abcc3, ATP-binding cassette sub-family C member 3 (O88563; physiological direction left-to-right; experimental; PMID:10644759)
- Mus musculus (Mouse): Abcc3, ATP-binding cassette sub-family C member 3 (B2RX12; physiological direction left-to-right; by similarity); Abca8b, ABC-type organic anion transporter ABCA8B (Q8K440; physiological direction left-to-right; by similarity); Abca8a, ABC-type organic anion transporter ABCA8A (Q8K442; physiological direction left-to-right; by similarity); Abcb11, Bile salt export pump (Q9QY30; physiological direction left-to-right; curator inference; PMID:19228692)
- Oryctolagus cuniculus (Rabbit): ABCB11, Bile salt export pump (Q9N0V3; physiological direction left-to-right; by similarity)

Literature: PMID:10644759, PMID:16332456

These participants make up RHEA:50052: taurocholate(in) + ATP + H2O = taurocholate(out) + ADP + phosphate + H(+)
Cross-references: Reactome R-HSA-193362.3; Reactome R-HSA-194153.3
